Pathway figure: Proposed biosynthetic pathway for TNL A (1) supported by the isolation of congeners or shunt metabolites 4–11, as indicated by the dashed arrows
Paper: Discovery of the Tiancilactone Antibiotics by Genome Mining of Atypical Bacterial Type II Diterpene Synthases. Liao-Bin Dong, et al. Chembiochem. 2018 May 27 :10.1002/cbic.201800285. PMC6258353, S3
Automatic matches of the figure's words to Homo sapiens gene names (unchecked): KLHL27, TNIP3, TNIP2, TNIP1

Caption: Proposed biosynthetic pathway for TNL A (1) supported by the isolation of congeners or shunt metabolites 4–11, as indicated by the dashed arrows. A) The four core proteins, TnlT1–T4, construct the diterpenoid scaffold and elongate the side chain. Then, a series of oxidative reactions form the γ-butyrolactone moiety and hydroxylate the C-18 and C-12 positions before acylation of the chloroanthranilate moiety. Finally, the N- and O-methylations, catalyzed by TnlP5 and TnlM1, respectively, complete the biosynthesis, although their timing is still unknown. IPP: isopentenyl diphosphate, DMAPP: dimethylallyl diphosphate, GGPP: geranylgeranyl diphosphate. B) Biosynthesis of the chloroanthranilate moiety from l-tryptophan follows that of tryptophan degradation through the kynurenine pathway. Chemical transformations are colored red; for multiple transformations in one step, red and blue are used.
